Kinase: Camkk2 (calcium/calmodulin-dependent protein kinase kinase 2)
Organism: Rattus norvegicus
Source: PhosphoSitePlus kinase-substrate dataset
Notation: residue and position, then seven residues on each side, with modifiable residues in lower case

Substrates (4):
- Camk4 (calcium/calmodulin-dependent protein kinase IV): S11 VTVPsCPssPCsSVT (in vitro); S8 MLKVTVPsCPssPCs (in vitro); S353 QESNKASsEAQPAQD (in vitro); S15 sCPssPCsSVTSSTE (in vitro)
- Camkk2 (calcium/calmodulin-dependent protein kinase kinase 2): T482 KHIPSLAtVILVKTM (in vivo, human kinase)
- Pacsin1 (protein kinase C and casein kinase substrate in neurons 1): T355 DRGQAYAtEWsDDEs (in vivo, human kinase)
- Prkaa1 (protein kinase AMP-activated catalytic subunit alpha 1): T183 SDGEFLRtsCGSPNY in Pkinase (in vitro); T183 SDGEFLRtsCGSPNY in Pkinase (in vitro, human kinase); T183 SDGEFLRtsCGSPNY in Pkinase (in vivo, mouse kinase)
